# YtrA regulon

Organism: Bacteroides pectinophilus ATCC 43243
Source: RegPrecise 3
Regulator type: Transcription factor
Size: 1 genes in 1 operons
Method: comparative genomics reconstruction; positions are relative to the first gene's start codon

Regulated operons:
Operon ytrA
  Site: AACTGTATTAATCGTACTAATACAGTT at -50 (score 6.4)
  ytrA (BACPEC_03005): Transcriptional regulator, GntR family

Biological process: Multidrug resistance; Multidrug efflux; Antibiotic resistance
Regulator family: GntR/Others
Regulator locus tag: BACPEC_03005
Regulog: YtrA - Clostridia-3
